Organism: Homo sapiens
Source: PhosphoSitePlus regulatory sites

Modified sites with a known effect (1):
- S290 phosphorylation: RYSPSQNsPIHHIPS | domain THRAP3_BCLAF1 | function: intracellular localization; phosphorylation | process: carcinogenesis, induced; DNA repair, induced; cell growth, induced; apoptosis, inhibited | note: regulates H2AX phosphorylation | PMID 34372878

Protein: BCLAF1 (BCL2 associated transcription factor 1)
Protein type: RNA-binding; Transcription factor
UniProt: Q9NYF8
